Heme A biosynthesis in Rickettsia africae (strain ESF-5)

Class: Porphyrin-containing compound metabolism

Sub-pathway: heme A from heme O
Step 1 of 1: Heme A synthase, gene ctaA (RAF_ORF0319), UniProt C3PMV5, EC 1.17.99.9
  Fe(II)-heme o + 2 A + H2O => Fe(II)-heme a + 2 AH2 [RHEA:63388]
  Cofactors: heme b
  Location: Cell membrane; Multi-pass membrane protein
  Function: Catalyzes the conversion of heme O to heme A by two successive hydroxylations of the methyl group at C8. The first hydroxylation forms heme I, the second hydroxylation results in an unstable dihydroxymethyl group, which spontaneously dehydrates, resulting in the formyl group of heme A.
  Evidence for the pathway: by sequence model
